Cornuside Is a Potential Agent against Alzheimer’s Disease via Orchestration of Reactive Astrocytes
Cornuside Is a Potential Agent against Alzheimer’s Disease via Orchestration of Reactive Astrocytes. Jun-Zhuo Shi, et al. Nutrients. 2022 Aug;14(15):3179. PMC9370780, F11

Mechanism of cornuside in improving the cognitive function of the 3 × Tg-AD mice. In the 3 × Tg-AD mice, cornuside regulates the phenotypic conversion of astrocytes, enhances synaptic plasticity, inhibits neuroinflammation and oxidative stress, and ameliorates deficient cognition through the AKT/Nrf2/NF-κB signaling pathway.

Text mining of the figure suggests these Homo sapiens genes: TGM1, CD14, PBX3, BDNF, THBS1, SYP, GFAP, MICE, C3, AMIGO2, GBP2, SERPING1
